MNXR107860: L-alanine:oxomalonate aminotransferase

Reaction: L-alanine + oxomalonate = pyruvate + aminomalonate
Mass and charge balanced.
Compounds:
- L-alanine (MNXM1105732; chebi:57972), C3H7NO2, charge 0, SMILES C[C@H]([NH3+])C(=O)[O-]
- oxomalonate (MNXM2147; chebi:17121), C3O5, charge -2, SMILES O=C([O-])C(=O)C(=O)[O-]
- pyruvate (MNXM23; chebi:15361), C3H3O3, charge -1, SMILES CC(=O)C(=O)[O-]
- aminomalonate (MNXM3911; chebi:58158), C3H4NO4, charge -1, SMILES [NH3+]C(C(=O)[O-])C(=O)[O-]
EC numbers: 2.6.1.47 (alanine--oxomalonate transaminase)

The same reaction in each source database:
- KEGG R02970 (L-alanine:oxomalonate aminotransferase): Pyruvate + Aminomalonate <=> L-Alanine + Oxomalonate
- MetaCyc 2.6.1.47-RXN: oxomalonate + L-alanine <=> aminomalonate + pyruvate
- Rhea 18809: oxomalonate + L-alanine = aminomalonate + pyruvate
- ModelSEED rxn02127 (L-Alanine:oxomalonate aminotransferase; L-alanine-ketomalonate transaminase; L-alanine:oxomalonate aminotransferase; R02970; alanine-ketomalonate (mesoxalate) transaminase; alanine-oxomalonate aminotransferase; alanine-oxomalonate transaminase): Pyruvate + Aminomalonate = L-Alanine + Oxomalonate
